ter (ZFIN:ZDB-GENE-070427-9)
Organism: Danio rerio
Type: Gene Ontology causal activity model

Annotated activities:
- ZDB-GENE-070427-9 acts causally upstream of or within otolith morphogenesis [PMID 17574823]